Nucleotide-sugar metabolism in Streptococcus pyogenes

Class: Carbohydrate metabolism

Member: UTP--glucose-1-phosphate uridylyltransferase, gene hasC, UniProt P0C0I8, EC 2.7.7.9
  alpha-D-glucose 1-phosphate + UTP + H(+) = UDP-alpha-D-glucose + diphosphate [RHEA:19889]
